Pathway figure: An In-Depth Review of Niraparib in Ovarian Cancer: Mechanism of Action, Clinical Efficacy and Future Directions
Paper: An In-Depth Review of Niraparib in Ovarian Cancer: Mechanism of Action, Clinical Efficacy and Future Directions. Melek Akay, et al. Oncol Ther. 2021 Dec;9(2):347-364. PMC8593085, F6
Possible Homo sapiens genes, matched automatically to the figure's text: CGAS, IRF3, TBK1, SLC19A1, APC
Possible Mus musculus genes, matched automatically to the figure's text: Cgas, Irf3, Tbk1, Slc19a1, Apc

Caption: Schematic depicting activation of cGAS/STING pathway by PARP inhibition, leading to downstream type 1 interferon production resulting in a direct immunosuppressive effect by the cancer cell, as well as increased natural killer (NK) cell and CD8 cytotoxic T cell activity causing direct anti-tumour killing. IFN interferon, TBK-1 tank-binding kinase 1, interferon regulatory factor 3, APC antigen-presenting cell
